Organism: Homo sapiens
Source: CollecTRI2
Regulator class: DNA-binding transcription factor
Content: signed links from curated resources and from text mining of abstracts (ExTRI2); counts in brackets are statements of an increase or a decrease

Activated targets (119):
- LYN (LYN proto-oncogene, Src family tyrosine kinase): ExTRI2; PMID 30590041
- MAPK8 (mitogen-activated protein kinase 8): ExTRI2 (2 up, 0 down); PMID 21660049
- JUN (Jun proto-oncogene, AP-1 transcription factor subunit): ExTRI2 (10 up, 0 down); PMID 19890497, 18419764, 24517997, 33800170, 29225075, 11432833, 17275947, 21893494 and 2 more
- CREB1 (cAMP responsive element binding protein 1): ExTRI2; PMID 23380442
- EPAS1 (endothelial PAS domain protein 1): ExTRI2 (2 up, 1 down); PMID 33012513, 37473874
- PTOV1 (PTOV1 extended AT-hook containing adaptor protein): ExTRI2; PMID 31083670
- CXCL8 (C-X-C motif chemokine ligand 8): ExTRI2 (2 up, 0 down); PMID 19668231, 36960859
- CCNA2 (cyclin A2): ExTRI2; PMID 25742740
- MMP3 (matrix metallopeptidase 3): ExTRI2; PMID 21255181
- ADARB1 (adenosine deaminase RNA specific B1): ExTRI2 (3 up, 0 down); PMID 35796272, 21847096
- CTNNB1 (catenin beta 1): ExTRI2 (19 up, 5 down); PMID 25160749, 29768138, 16847925, 15095272, 28325828, 15064734, 31938152, 16907857 and 14 more
- E2F3 (E2F transcription factor 3): ExTRI2; PMID 25742740
- TGFB1 (transforming growth factor beta 1): ExTRI2 (10 up, 0 down); PMID 24530597, 18188456, 35093323, 28143738, 24416409, 29524504, 28525371
- SERPINE1 (serpin family E member 1): ExTRI2; PMID 24530597
- PPARD (peroxisome proliferator activated receptor delta): GOA; PMID 11533658
- ZEB2 (zinc finger E-box binding homeobox 2): ExTRI2; PMID 30610554
- CDH2 (cadherin 2): ExTRI2 (3 up, 0 down); PMID 19920136, 28765625, 31938152
- MYB (MYB proto-oncogene, transcription factor): ExTRI2 (2 up, 0 down); PMID 18359295
- CCL2 (C-C motif chemokine ligand 2): ExTRI2 (2 up, 0 down); PMID 24801072, 23112047
- MCL1 (MCL1 apoptosis regulator, BCL2 family member): ExTRI2 (4 up, 0 down); PMID 18676833, 17670986, 27757735
- AR (androgen receptor): ExTRI2; PMID 24416409, 22894932
- USP7 (ubiquitin specific peptidase 7): ExTRI2; PMID 18794148
- P2RY1 (purinergic receptor P2Y1): ExTRI2 (3 up, 0 down); PMID 27863418
- NONO (non-POU domain containing octamer binding): ExTRI2; PMID 15701524, 37370134
- NR3C1 (nuclear receptor subfamily 3 group C member 1): ExTRI2 (4 up, 0 down); PMID 23887939
- RUNX2 (RUNX family transcription factor 2): ExTRI2 (8 up, 1 down); PMID 23702614, 24891219, 28198538, 24113655, 25369078, 30007339, 23675491, 27225727 and 1 more
- MMP1 (matrix metallopeptidase 1): ExTRI2; PMID 21255181
- PCNA (proliferating cell nuclear antigen): ExTRI2 (2 up, 0 down); PMID 34786049, 21255181
- IL23A (interleukin 23 subunit alpha): ExTRI2; PMID 34067858
- CEBPA (CCAAT enhancer binding protein alpha): ExTRI2; PMID 23380442
- TP53 (tumor protein p53): ExTRI2 (10 up, 5 down); PMID 24416409, 27499097, 19287979, 12397361, 28617078, 24375406, 12571275, 21741598 and 14 more
- TP73 (tumor protein p73): ExTRI2 (4 up, 0 down); PMID 23318434, 15865926, 15254434, 15175157, 15190198
- MYC (MYC proto-oncogene, bHLH transcription factor): ExTRI2, GOA (7 up, 0 down); PMID 11533658, 24416409, 12792768, 26820938, 12579289, 32300594, 23318434, 26655473 and 2 more
- VCAM1 (vascular cell adhesion molecule 1): ExTRI2 (2 up, 0 down); PMID 24801072, 28300760
- RAB2A (RAB2A, member RAS oncogene family): ExTRI2 (2 up, 0 down); PMID 25818297
- NLRP3 (NLR family pyrin domain containing 3): ExTRI2; PMID 33717117
- FOXM1 (forkhead box M1): ExTRI2 (4 up, 0 down); PMID 26820938, 26279295
- ABCC4 (ATP binding cassette subfamily C member 4 (PEL blood group)): ExTRI2; PMID 33409256
- CCN2 (cellular communication network factor 2): ExTRI2 (2 up, 0 down); PMID 33253791
- MAPK14 (mitogen-activated protein kinase 14): ExTRI2 (2 up, 0 down); PMID 26917410, 30389635
- EGFR (epidermal growth factor receptor): ExTRI2 (3 up, 0 down); PMID 31810919, 36755057
- IL1B (interleukin 1 beta): ExTRI2; PMID 19846884
- E2F2 (E2F transcription factor 2): ExTRI2; PMID 25742740
- SIK2 (salt inducible kinase 2): ExTRI2; PMID 28566287
- YAP1 (Yes1 associated transcriptional regulator): ExTRI2 (5 up, 0 down); PMID 31015482, 37006999, 36684109
- SNAI1 (snail family transcriptional repressor 1): ExTRI2 (3 up, 0 down); PMID 30610554, 30583078, 19681904
- HDAC6 (histone deacetylase 6): ExTRI2; PMID 33162791
- FOS (Fos proto-oncogene, AP-1 transcription factor subunit): ExTRI2; PMID 16123044
- MMP9 (matrix metallopeptidase 9): ExTRI2 (3 up, 2 down); PMID 25316568, 26622856, 26876201, 18316040
- IRF7 (interferon regulatory factor 7): ExTRI2; PMID 27159270
- TNF (tumor necrosis factor): ExTRI2 (3 up, 0 down); PMID 23112047, 19846884, 25159840
- NCOA3 (nuclear receptor coactivator 3): ExTRI2; PMID 24416409, 16227615
- CDK6 (cyclin dependent kinase 6): ExTRI2; PMID 23129219
- GSK3B (glycogen synthase kinase 3 beta): ExTRI2; PMID 34175703, 22184106, 37567011
- NFE2L2 (NFE2 like bZIP transcription factor 2): ExTRI2 (3 up, 0 down); PMID 36834887, 20307651, 34918396
- APP (amyloid beta precursor protein): ExTRI2 (4 up, 3 down); PMID 24332564, 34175703, 16139797, 17163675, 24534472, 20735350, 22184106
- DUOX2 (dual oxidase 2): ExTRI2 (2 up, 0 down); PMID 20956805
- MRGPRF (MAS related GPR family member F): ExTRI2 (4 up, 0 down); PMID 25588053, 24173213
- NR4A1 (nuclear receptor subfamily 4 group A member 1): ExTRI2 (3 up, 0 down); PMID 22002310, 22789442
- PTPA (protein phosphatase 2 phosphatase activator): ExTRI2; PMID 22549912
- IL2 (interleukin 2): ExTRI2; PMID 17311089
- IL18 (interleukin 18): ExTRI2 (3 up, 0 down); PMID 32347623
- VEGFA (vascular endothelial growth factor A): ExTRI2 (13 up, 0 down); PMID 33012513, 26622856, 18294451, 23750710, 20804812, 22842120, 19671742, 30207246
- BCL2 (BCL2 apoptosis regulator): ExTRI2 (2 up, 0 down); PMID 28032861, 29768138, 17275947
- CYP2E1 (cytochrome P450 family 2 subfamily E member 1): ExTRI2; PMID 38100286
- SP7 (Sp7 transcription factor): ExTRI2; PMID 25463757, 23675491
- ATF1 (activating transcription factor 1): ExTRI2 (3 up, 0 down); PMID 28032861
- AURKA (aurora kinase A): ExTRI2 (3 up, 0 down); PMID 38147203
- ACACA (acetyl-CoA carboxylase alpha): ExTRI2 (3 up, 1 down); PMID 30899433, 31795496
- BAK1 (BCL2 antagonist/killer 1): ExTRI2 (2 up, 0 down); PMID 25623232
- IL4 (interleukin 4): ExTRI2; PMID 17720236
- IRAK1 (interleukin 1 receptor associated kinase 1): ExTRI2 (2 up, 0 down); PMID 27159270, 27790836, 21743479
- NAP1L1 (nucleosome assembly protein 1 like 1): ExTRI2; PMID 35461311
- SMAD3 (SMAD family member 3): ExTRI2 (2 up, 0 down); PMID 28765625, 22613712, 19920136
- CXCL10 (C-X-C motif chemokine ligand 10): ExTRI2 (2 up, 0 down); PMID 17311089
- XBP1 (X-box binding protein 1): ExTRI2; PMID 27334111
- IGFBP6 (insulin like growth factor binding protein 6): ExTRI2; PMID 29603395
- CCND1 (cyclin D1): ExTRI2, GOA (45 up, 1 down); PMID 11533658, 12792768, 24416409, 29768138, 19287979, 16865248, 16847925, 26820938 and 31 more
- ACTA1 (actin alpha 1, skeletal muscle): ExTRI2; PMID 24530597
- STAT3 (signal transducer and activator of transcription 3): ExTRI2 (2 up, 0 down); PMID 24517997, 30389635
- IL5 (interleukin 5): ExTRI2; PMID 17720236
- CDK4 (cyclin dependent kinase 4): ExTRI2; PMID 23129219
- VIM (vimentin): ExTRI2; PMID 31938152
- ICAM1 (intercellular adhesion molecule 1): ExTRI2; PMID 24801072
- CCL11 (C-C motif chemokine ligand 11): ExTRI2; PMID 17720236
- SREBF1 (sterol regulatory element binding transcription factor 1): ExTRI2; PMID 24596388
- HIF1A (hypoxia inducible factor 1 subunit alpha): ExTRI2 (3 up, 5 down); PMID 31332228, 24726894, 26784107, 24478626
- PTGS2 (prostaglandin-endoperoxide synthase 2): ExTRI2 (10 up, 3 down); PMID 23380442, 21982763, 19846884, 25512367, 19545424
- IFNG (interferon gamma): ExTRI2 (2 up, 0 down); PMID 17311089
- ITGB1 (integrin subunit beta 1): ExTRI2; PMID 20100838
- AKT1 (AKT serine/threonine kinase 1): ExTRI2 (4 up, 1 down); PMID 19448664, 20182580, 26459785, 30389635, 31594751, 27770268, 28198538
- MAP2K7 (mitogen-activated protein kinase kinase 7): ExTRI2; PMID 24517997
- HES1 (hes family bHLH transcription factor 1): ExTRI2; PMID 27770268
- PPARG (peroxisome proliferator activated receptor gamma): ExTRI2; PMID 27475846, 19996102
- GPX4 (glutathione peroxidase 4): ExTRI2 (2 up, 0 down); PMID 35983979
- CSF2 (colony stimulating factor 2): ExTRI2 (4 up, 0 down); PMID 17082615, 16273101, 24416409, 17720236, 28971096
- GLI1 (GLI family zinc finger 1): ExTRI2; PMID 34052323
- BRD4 (bromodomain containing 4): ExTRI2 (4 up, 0 down); PMID 35461311, 32774672, 28481868
- YTHDF1 (YTH N6-methyladenosine RNA binding protein F1): ExTRI2; PMID 38147203
- ERBB2 (erb-b2 receptor tyrosine kinase 2): ExTRI2 (5 up, 0 down); PMID 20179161, 19077306
- FN1 (fibronectin 1): ExTRI2, GOA (2 up, 0 down); PMID 11533658, 36906101
- TCF7L2 (transcription factor 7 like 2): ExTRI2; PMID 16428447
- F3 (coagulation factor III, tissue factor): ExTRI2 (2 up, 0 down); PMID 29545340
- IL33 (interleukin 33): ExTRI2 (3 up, 0 down); PMID 37006202
- DPYSL2 (dihydropyrimidinase like 2): ExTRI2; PMID 26489457
- NOTCH3 (notch receptor 3): ExTRI2; PMID 26876201
- ESR1 (estrogen receptor 1): ExTRI2 (4 up, 1 down); PMID 24416409, 23542176, 24487688, 23390529, 25866209, 22064478
- ELN (elastin): ExTRI2; PMID 29269260
- SMAD1 (SMAD family member 1): ExTRI2; PMID 25187260
- IL17A (interleukin 17A): ExTRI2; PMID 34067858
- FANCD2 (FA complementation group D2): ExTRI2; PMID 30789902
- NOS2 (nitric oxide synthase 2): ExTRI2 (4 up, 4 down); PMID 21982763, 27057935, 18650263, 19846884, 25512367
- SHANK2 (SH3 and multiple ankyrin repeat domains 2): ExTRI2; PMID 28458925
- TFCP2 (transcription factor CP2): ExTRI2 (2 up, 0 down); PMID 20682773
- MAP1LC3A (microtubule associated protein 1 light chain 3 alpha): ExTRI2 (3 up, 0 down); PMID 20479004
- SNCA (synuclein alpha): ExTRI2; PMID 16365047
- SF1 (splicing factor 1): ExTRI2; PMID 19995909
- PPIL6 (peptidylprolyl isomerase like 6): ExTRI2; PMID 23806774
- TSLP (thymic stromal lymphopoietin): ExTRI2; PMID 18374404, 22270071

Repressed targets (92):
- ABCB1 (ATP binding cassette subfamily B member 1): ExTRI2 (1 up, 2 down); PMID 26874277, 33409256
- ALPP (alkaline phosphatase, placental): ExTRI2; PMID 24219242
- APOBEC3G (apolipoprotein B mRNA editing enzyme catalytic subunit 3G): ExTRI2; PMID 18684817
- ATR (ATR checkpoint kinase): ExTRI2 (1 up, 1 down); PMID 32984322, 26387736
- BAX (BCL2 associated X, apoptosis regulator): ExTRI2 (3 up, 2 down); PMID 26236013, 19182807, 29768138
- BGLAP (bone gamma-carboxyglutamate protein): ExTRI2; PMID 24219242
- BMP1 (bone morphogenetic protein 1): ExTRI2; PMID 24219242
- BRCA1 (BRCA1 DNA repair associated): ExTRI2 (2 up, 1 down); PMID 32193285, 32669350
- BTK (Bruton tyrosine kinase): ExTRI2 (0 up, 2 down); PMID 16644721, 19290921
- CAMK2D (calcium/calmodulin dependent protein kinase II delta): ExTRI2; PMID 33569579
- CASP3 (caspase 3): ExTRI2 (0 up, 4 down); PMID 21443524, 27258148, 23333752, 29768138
- CASP9 (caspase 9): ExTRI2; PMID 23333752
- CAST (calpastatin): ExTRI2 (0 up, 2 down); PMID 29403356, 21982763
- CD274 (CD274 molecule): ExTRI2 (0 up, 4 down); PMID 38199598, 34388391
- CDH1 (cadherin 1): ExTRI2; PMID 31938152, 30583078
- CDK10 (cyclin dependent kinase 10): ExTRI2 (0 up, 6 down); PMID 22158035
- CDK5R1 (cyclin dependent kinase 5 regulatory subunit 1): ExTRI2; PMID 28566287
- CDKN1A (cyclin dependent kinase inhibitor 1A): ExTRI2 (1 up, 3 down); PMID 12388558, 19502098, 28986099, 38216124
- CDKN1B (cyclin dependent kinase inhibitor 1B): ExTRI2 (1 up, 1 down); PMID 18794148, 28365778, 19584057
- CDKN2A (cyclin dependent kinase inhibitor 2A): ExTRI2 (1 up, 2 down); PMID 26150353, 35227974, 38216124
- CDKN3 (cyclin dependent kinase inhibitor 3): ExTRI2; PMID 26477796
- CEP55 (centrosomal protein 55): ExTRI2; PMID 19855176, 19638580
- COL11A2 (collagen type XI alpha 2 chain): ExTRI2; PMID 29768138
- CPEB1 (cytoplasmic polyadenylation element binding protein 1): ExTRI2; PMID 26456073, 28801452
- CRMP1 (collapsin response mediator protein 1): ExTRI2; PMID 31614723
- DAXX (death domain associated protein): ExTRI2 (0 up, 2 down); PMID 17938171
- DCSTAMP (dendrocyte expressed seven transmembrane protein): ExTRI2 (0 up, 4 down); PMID 24891219, 30388885
- DCTN6 (dynactin subunit 6): ExTRI2 (2 up, 1 down); PMID 18794148, 29118189, 25662955, 30534074
- DMP1 (dentin matrix acidic phosphoprotein 1): ExTRI2; PMID 24219242
- DSPP (dentin sialophosphoprotein): ExTRI2; PMID 24219242
- ESPL1 (extra spindle pole bodies like 1, separase): ExTRI2; PMID 25921067
- FASN (fatty acid synthase): ExTRI2 (3 up, 1 down); PMID 24596388
- FBXW7 (F-box and WD repeat domain containing 7): ExTRI2 (1 up, 4 down); PMID 24879440, 24899581, 22608923
- FGF8 (fibroblast growth factor 8): ExTRI2; PMID 24569166
- FIS1 (fission, mitochondrial 1): ExTRI2; PMID 31614723
- FOXO3 (forkhead box O3): ExTRI2; PMID 26874277
- FOXO4 (forkhead box O4): ExTRI2; PMID 18794148
- GADD45A (growth arrest and DNA damage inducible alpha): ExTRI2; PMID 28986099
- GLB1 (galactosidase beta 1): ExTRI2; PMID 35227974
- GRIA1 (glutamate ionotropic receptor AMPA type subunit 1): ExTRI2 (0 up, 2 down); PMID 33569579
- GRK2 (G protein-coupled receptor kinase 2): ExTRI2; PMID 20080565
- HDAC3 (histone deacetylase 3): ExTRI2 (2 up, 3 down); PMID 25623232, 21624135
- HMOX1 (heme oxygenase 1): ExTRI2 (0 up, 4 down); PMID 20307651, 35416857
- IFNA1 (interferon alpha 1): ExTRI2; PMID 17785777
- IFNB1 (interferon beta 1): ExTRI2, SIGNOR (0 up, 4 down); PMID 16699525, 24586174
- IL6 (interleukin 6): ExTRI2 (1 up, 2 down); PMID 21326608, 30389635
- IRF3 (interferon regulatory factor 3): ExTRI2 (0 up, 2 down); PMID 16699525
- KCNH2 (potassium voltage-gated channel subfamily H member 2): ExTRI2; PMID 28525371
- KHSRP (KH-type splicing regulatory protein): ExTRI2; PMID 35208186
- MAGT1 (magnesium transporter 1): ExTRI2; PMID 17624454
- MAPK1 (mitogen-activated protein kinase 1): ExTRI2 (0 up, 2 down); PMID 20179103
- MAPT (microtubule associated protein tau): ExTRI2 (3 up, 4 down); PMID 32500074, 15474361, 20110589, 32382138, 26577520, 28943044, 30569876, 24853415 and 9 more
- MAT1A (methionine adenosyltransferase 1A): ExTRI2 (0 up, 3 down); PMID 35091576
- MEF2C (myocyte enhancer factor 2C): ExTRI2 (0 up, 3 down); PMID 20801874
- MMP2 (matrix metallopeptidase 2): ExTRI2 (1 up, 2 down); PMID 25316568, 18316040
- MPO (myeloperoxidase): ExTRI2; PMID 25159840
- MTOR (mechanistic target of rapamycin kinase): ExTRI2; PMID 28198538
- NCOR2 (nuclear receptor corepressor 2): ExTRI2; PMID 18838553, 19269830, 20180533
- NOS3 (nitric oxide synthase 3): ExTRI2 (2 up, 3 down); PMID 27057935, 32689581, 26697133, 24021617, 24332564, 24801072
- NOTCH1 (notch receptor 1): ExTRI2 (1 up, 1 down); PMID 19151708, 17160015
- NRF1 (nuclear respiratory factor 1): ExTRI2; PMID 31614723
- NUMB (NUMB endocytic adaptor protein): ExTRI2; PMID 27770268
- PIN4 (peptidylprolyl cis/trans isomerase, NIMA-interacting 4): ExTRI2; PMID 23720771, 30314361
- PML (PML nuclear body scaffold): ExTRI2 (1 up, 1 down); PMID 34047175, 20100838, 18039859, 20180533
- PNPLA2 (patatin like domain 2, triacylglycerol lipase): ExTRI2 (0 up, 3 down); PMID 33279499, 35491148
- PPARA (peroxisome proliferator activated receptor alpha): ExTRI2 (0 up, 2 down); PMID 23112047
- PPARGC1A (PPARG coactivator 1 alpha): ExTRI2 (0 up, 2 down); PMID 31614723, 26276391
- PRDM16 (PR/SET domain 16): ExTRI2 (0 up, 2 down); PMID 30893596, 35491148
- PRKAB1 (protein kinase AMP-activated non-catalytic subunit beta 1): ExTRI2 (0 up, 2 down); PMID 22549912
- PRKCA (protein kinase C alpha): ExTRI2; PMID 23762412, 37781616
- PRRT2 (proline rich transmembrane protein 2): ExTRI2 (1 up, 2 down); PMID 22318721, 37781616
- PSEN1 (presenilin 1): ExTRI2; PMID 17160015
- PTH (parathyroid hormone): ExTRI2 (2 up, 8 down); PMID 19770518, 27876426, 19770516, 35961788, 35873609, 24416409, 27600827
- RARA (retinoic acid receptor alpha): ExTRI2 (0 up, 2 down); PMID 19155306
- RB1 (RB transcriptional corepressor 1): ExTRI2 (0 up, 2 down); PMID 24375406
- RELA (RELA proto-oncogene, NF-kB subunit): ExTRI2; PMID 28986099
- RUNX3 (RUNX family transcription factor 3): ExTRI2 (0 up, 6 down); PMID 22580604
- SELE (selectin E): ExTRI2; PMID 25159840
- SGK1 (serum/glucocorticoid regulated kinase 1): ExTRI2 (0 up, 3 down); PMID 25667458
- SIRT1 (sirtuin 1): ExTRI2; PMID 31614723
- SLBP (stem-loop histone mRNA binding protein): ExTRI2; PMID 22907757
- SLC29A1 (solute carrier family 29 member 1 (Augustine blood group)): ExTRI2; PMID 34388391
- SMAD6 (SMAD family member 6): ExTRI2; PMID 22613712
- SPI1 (Spi-1 proto-oncogene): ExTRI2 (0 up, 4 down); PMID 24037986, 21326608, 22238658
- SPP1 (secreted phosphoprotein 1): ExTRI2; PMID 24219242
- SULT4A1 (sulfotransferase family 4A member 1): ExTRI2 (0 up, 2 down); PMID 20920535, 20571078, 19439498
- SUV39H1 (SUV39H1 histone lysine methyltransferase): ExTRI2; PMID 23934277
- TOP2A (DNA topoisomerase II alpha): ExTRI2 (1 up, 1 down); PMID 11940573, 20214639, 17466629
- TP63 (tumor protein p63): ExTRI2 (0 up, 2 down); PMID 21741598, 24569166
- VHL (von Hippel-Lindau tumor suppressor): ExTRI2; PMID 36813923
- WNT3A (Wnt family member 3A): ExTRI2; PMID 27439725
- WT1 (WT1 transcription factor): ExTRI2; PMID 28765625

Targets with no sign in the literature, given a positive sign by the database's default rules (43):
- AATF (apoptosis antagonizing transcription factor): ExTRI2; PMID 17468107
- ACTA2 (actin alpha 2, smooth muscle): ExTRI2; PMID 27634219
- CAPN2 (calpain 2): ExTRI2; PMID 29403356
- CASP1 (caspase 1): ExTRI2; PMID 33717117
- CCL14 (C-C motif chemokine ligand 14): ExTRI2; PMID 15171797
- CCND2 (cyclin D2): ExTRI2; PMID 22002310
- CDC25C (cell division cycle 25C): ExTRI2; PMID 19890497, 30534074, 32518522, 14691750, 11389853, 9499405
- CDC27 (cell division cycle 27): ExTRI2; PMID 9499405
- CISH (cytokine inducible SH2 containing protein): ExTRI2; PMID 32984322
- CRTC2 (CREB regulated transcription coactivator 2): ExTRI2; PMID 27618008
- DLG4 (discs large MAGUK scaffold protein 4): ExTRI2; PMID 32256312, 27194325
- DRGX (dorsal root ganglia homeobox): ExTRI2; PMID 28049756
- ELK1 (ETS transcription factor ELK1): ExTRI2; PMID 24072701
- ETV4 (ETS variant transcription factor 4): ExTRI2; PMID 24072701
- FAAP20 (FA core complex associated protein 20): ExTRI2; PMID 30789902
- FBXO5 (F-box protein 5): ExTRI2; PMID 17159919
- GJA1 (gap junction protein alpha 1): ExTRI2; PMID 28765625
- GRB7 (growth factor receptor bound protein 7): ExTRI2; PMID 27658202
- GRIA2 (glutamate ionotropic receptor AMPA type subunit 2): ExTRI2; PMID 21847096
- HSF1 (heat shock transcription factor 1): ExTRI2; PMID 24126052
- HTT (huntingtin): ExTRI2; PMID 28533744, 27199664
- IRAK3 (interleukin 1 receptor associated kinase 3): ExTRI2; PMID 29686383
- IRS1 (insulin receptor substrate 1): ExTRI2; PMID 31795496, 27618008
- LMNA (lamin A/C): ExTRI2; PMID 27556400
- MARCKS (myristoylated alanine rich protein kinase C substrate): ExTRI2; PMID 26991250
- MCM3 (minichromosome maintenance complex component 3): ExTRI2; PMID 30316783
- MYBL2 (MYB proto-oncogene like 2): ExTRI2; PMID 30321399
- MYT1 (myelin transcription factor 1): ExTRI2; PMID 9499405, 14691750
- NANOG (Nanog homeobox): ExTRI2; PMID 30595538
- NKRF (NFKB repressing factor): ExTRI2; PMID 26039047
- PLK1 (polo like kinase 1): ExTRI2; PMID 16118204, 9499405
- POLR2F (RNA polymerase II, I and III subunit F): ExTRI2; PMID 21847096
- POU5F1 (POU class 5 homeobox 1): ExTRI2; PMID 21296877
- PRDX1 (peroxiredoxin 1): ExTRI2; PMID 23421996
- RAF1 (Raf-1 proto-oncogene, serine/threonine kinase): ExTRI2; PMID 17275947
- RBBP8 (RB binding protein 8, endonuclease): ExTRI2; PMID 23623683
- SHC1 (SHC adaptor protein 1): ExTRI2; PMID 28232511
- SMAD2 (SMAD family member 2): GOA; PMID 24964035
- SMAD5 (SMAD family member 5): ExTRI2; PMID 25187260
- STS (steroid sulfatase): ExTRI2; PMID 33717117
- TERF1 (telomeric repeat binding factor 1): ExTRI2; PMID 19060891
- TSC22D3 (TSC22 domain family member 3): ExTRI2; PMID 23887939
- WEE1 (WEE1 G2 checkpoint kinase): ExTRI2; PMID 30534074, 14691750, 9499405

Regulator: PIN1 (peptidylprolyl cis/trans isomerase, NIMA-interacting 1)
